Sco-GEM: reductive acetyl coenzyme A pathway I (homoacetogenic bacteria)
Organism: Streptomyces coelicolor A3(2)
1 reaction and 5 genes.
The model file names no subsystems; reactions are grouped by the subsystem or pathway that their identifiers have in BiGG, VMH, KEGG or MetaCyc, so a group may be only a fragment of its pathway.

- carbonmonoxide + 2 Oxidized ferredoxin + H2O <-> CO2 + 2 Reduced ferredoxin + 2 H+ in the cytoplasm. carbon monoxide dehydrogenase (ferredoxin);carbon-monoxide dehydrogenase (EC 1.2.7.4), encoded by G_SCO2940 or G_SCO2941 or G_SCO6170 or G_SCO6171 or G_SCO6172.